Carbamazepine (cpd04219) in ModelSEED biochemistry

formula C15H12N2O, charge 0, mass 236.0; SMILES NC(=O)N1c2ccccc2C=Cc2ccccc21; InChIKey FFGPTBGBLSHEPO-UHFFFAOYSA-N

KEGG C06868

Consumed in:
- NADPH + O2 + H+ + Carbamazepine => H2O + NADP + Carbamazepine epoxide (rxn11840, EC 1.14.14.1)
- NADPH + O2 + H+ + Carbamazepine => H2O + NADP + 3-Hydroxycarbamazepine (rxn11841, EC 1.14.14.1)
- Carbamazepine => 2-Hydroxycarbamazepine (rxn11845)